Reaction: L-glutamine [side 1] + L-tryptophan [side 2] = L-glutamine [side 2] + L-tryptophan [side 1]
Mass and charge balanced. Transport between compartments.
Compounds:
- L-glutamine (MNXM37; chebi:58359), C5H10N2O3, charge 0, SMILES NC(=O)CC[C@H]([NH3+])C(=O)[O-]
- L-tryptophan (MNXM741553; chebi:57912), C11H12N2O2, charge 0, SMILES [NH3+][C@@H](CC1=CNC2=C1C=CC=C2)C(=O)[O-]

The same reaction in each source database:
- BiGG: L-Glutamine [cytosol] + L-Tryptophan [extracellular] = L-Tryptophan [cytosol] + L-Glutamine [extracellular]
- VMH: L-glutamine [extracellular] + L-tryptophan [cytosol] => L-glutamine [cytosol] + L-tryptophan [extracellular]

Names: Amino Acid-Polyamine-Organocation (APC)
EC numbers: 2.A.3.8.1
Source identifiers: BiGG r1574, VMH r1574
MetaNetX MNXR105530
